Reaction catalysed:
- D-glucose + ADP = D-glucose 6-phosphate + AMP + H(+)
- D-glucosamine + ADP = D-glucosamine 6-phosphate + AMP + H(+)
Rhea reactions: D-glucose + ADP = D-glucose 6-phosphate + AMP + H(+) (RHEA:11460); D-glucosamine + ADP = D-glucosamine 6-phosphate + AMP + H(+) (RHEA:62084)
Cofactors recorded on its proteins: Mg(2+) (11)
Pathways recorded on its proteins:
- Carbohydrate degradation; glycolysis (11)
- Glycan degradation; chitin degradation (1)

Swiss-Prot proteins (11 in 11 organisms):
- Bos taurus (Bovine): ADPGK (A2VE47)
- Caenorhabditis elegans: C50D2.7 (Q86S40)
- Homo sapiens (Human): ADPGK (Q9BRR6)
- Methanocaldococcus jannaschii (strain ATCC 43067 / DSM 2661 / JAL-1 / JCM 10045 / NBRC 100440) (Methanococcus jannaschii): pfkC (Q58999)
- Mus musculus (Mouse): Adpgk (Q8VDL4)
- Pyrococcus abyssi (strain GE5 / Orsay): glkA (Q9UYQ3)
- Pyrococcus furiosus (strain ATCC 43587 / DSM 3638 / JCM 8422 / Vc1): glkA (Q9V2Z6)
- Pyrococcus horikoshii (strain ATCC 700860 / DSM 12428 / JCM 9974 / NBRC 100139 / OT-3): glkA (O58328)
- Thermococcus kodakarensis (strain ATCC BAA-918 / JCM 12380 / KOD1) (Pyrococcus kodakaraensis (strain KOD1)): glkA (Q5JE39)
- Thermococcus litoralis (strain ATCC 51850 / DSM 5473 / JCM 8560 / NS-C): glkA (Q7M537)
- Thermococcus sibiricus (strain DSM 12597 / MM 739): glkA (C6A124)

This is EC 2.7.1.147, ADP-specific glucose/glucosamine kinase.
Other names: ADP-dependent glucokinase; ADP-specific glucokinase
Class: Transferases (EC 2.-.-.-) > Transferring phosphorus-containing groups (EC 2.7.-.-) > Phosphotransferases with an alcohol group as acceptor (EC 2.7.1.-)
Comments:
- Requires Mg(2+).
- The enzyme, characterized from a number of hyperthermophilic archaeal species, is highly specific for ADP.
- No activity is detected when ADP is replaced by ATP, GDP, phosphoenolpyruvate, diphosphate or polyphosphate.
